# C1b-C2b:*-*:C1b+C5a-C2b+C5a; C1b-C2b:*-*:C1b+S2a-C2b+S2a
KEGG reaction class RC03363 (atom-type changes at the reaction centre, the different atoms and the matched atoms)

Substrate-product pairs:
- 3-(Methylthio)propanoyl-CoA / 3-(Methylthio)acryloyl-CoA

Reactions:
- 3-(Methylthio)propanoyl-CoA + Acceptor <=> 3-(Methylthio)acryloyl-CoA + Reduced acceptor (R11130)

Pathways:
- Sulfur metabolism (rn00920)
- Metabolic pathways (rn01100)
- Microbial metabolism in diverse environments (rn01120)

Orthologs:
- 3-(methylsulfanyl)propanoyl-CoA dehydrogenase [EC:1.3.99.41] (K20035)
